# probable major facilitator superfamily (MFS) transporter probable MFS transporter (PA2472)

Organism: Pseudomonas aeruginosa PAO1
Location: Cytoplasmic Membrane
General function: transmembrane transport, transport
Specific function: transporter activity